Automatic matches of the figure's words to Homo sapiens gene names (unchecked): IGF1, HIF1A, TSC2, TSC1

Caption: The mammalian target of rapamycin pathway. A kinase driven pathway regulating cell growth and proliferation through sensing of metabolic substrates such as oxygen, iron, and growth factors. Activity in the pathway was assessed through various phosphorylation sites on the proteins indicated (P). Boxed labels indicate an assessment in this study at either the mRNA or protein level.
Paper: Neonatal mouse hippocampus: Phlebotomy-induced anemia diminishes and treatment with erythropoietin partially rescues mammalian target of rapamycin (mTOR) signaling. Diana J. Wallin, et al. Pediatr Res. 2017 Sep;82(3):501-508. PMC5570638, F1
Pathway figure: Mammalian target of rapamycin pathway
